Organism: Homo sapiens
Source: miRTarBase
Content: experimentally tested microRNA to target interactions; genes are those of the organism named

Repressed targets with strong evidence (2):
- FERMT3 (FERM domain containing kindlin 3): Luciferase reporter assay, Western blotting, qRT-PCR (site GAUUGCCCCUGCCUGCUCACCA); PMID 32183929
- FOXC1 (forkhead box C1): Luciferase reporter assay, qRT-PCR, Western blot (site CAAAAAUUCAGCUCACCA, CAAAAAUUCAGACAAACA); PMID 26585487

Weak evidence from HITS-CLIP, PMID 19536157 (3):
CENPM, CFAP77, TBC1D13

Weak evidence from HITS-CLIP, PMID 23313552 (4):
B4GALT1 SERINC1 CDKN2B EMC1

Weak evidence from HITS-CLIP, PMID 23706177 (1):
ZDBF2

Weak evidence from HITS-CLIP, PMID 23824327 (5):
ABCB5, ANKFY1, ELK1, GALNT2, GAN

Weak evidence from HITS-CLIP, PMID 27418678 (5):
ADGRF2P, COX19, COX6B1, DNAH9, NOS1

Weak evidence from PAR-CLIP, PMID 20371350 (7):
COX6A1 COX6A1P2 FANCF GRPEL2 PIGP PPP1R16B SPRING1

Weak evidence from PAR-CLIP, PMID 21572407 (8):
PVR AKIRIN1 SNAP47 SPARC RAB3D RPL10 CLEC7A PEX11B

Weak evidence from PAR-CLIP, PMID 22012620 (3):
RUNX1, IGF1R, TET3

Weak evidence from PAR-CLIP, PMID 22100165 (2):
- SLC9A8 (solute carrier family 9 member A8)
- HDIP1 (HDAC and MIER1 interacting protein 1)

Weak evidence from PAR-CLIP, PMID 23446348 (2):
SRM, ZNF860

Weak evidence from PAR-CLIP, PMID 23592263 (26):
ZC3HAV1L, RRM1, CPA4, RNF185, ZBTB46, GSR, MORF4L2, ICOSLG, SHISAL1, PGAM5, SAA1, STX6, BPTF, NEDD4L, GABRR2, TG, NME1-NME2, GPR75, COX15, CLSPN, ZNF70, ASB6, NME2, ACSBG1, RAB40C,
PLEC

Weak evidence from PAR-CLIP, PMID 23708386 (1):
SYN3

Weak evidence from PAR-CLIP, PMID 24398324 (1):
TMEM94

Weak evidence from PAR-CLIP, PMID 26701625 (24):
- ATXN1L (ataxin 1 like)
- CD226 (CD226 molecule)
- CRABP2 (cellular retinoic acid binding protein 2)
- EPN2 (epsin 2)
- FBXL18 (F-box and leucine rich repeat protein 18)
- FGFR1 (fibroblast growth factor receptor 1)
- HDAC5 (histone deacetylase 5)
- HIC2 (HIC ZBTB transcriptional repressor 2)
- HS6ST1 (heparan sulfate 6-O-sulfotransferase 1)
- LMNB2 (lamin B2)
- NACC2 (NACC family member 2)
- NFIC (nuclear factor I C)
- NLGN2 (neuroligin 2)
- POLL (DNA polymerase lambda)
- RAD51 (RAD51 recombinase)
- SCN4B (sodium voltage-gated channel beta subunit 4)
- SETD7 (SET domain containing 7, histone lysine methyltransferase)
- SPRYD3 (SPRY domain containing 3)
- TNFAIP1 (TNF alpha induced protein 1)
- TOMM40 (translocase of outer mitochondrial membrane 40)
- TSPAN31 (tetraspanin 31)
- TTLL12 (tubulin tyrosine ligase like 12)
- ZC3H7B (zinc finger CCCH-type containing 7B)
- ZNF609 (zinc finger protein 609)

Weak evidence from PAR-CLIP, PMID 27292025 (8):
- CARD6 (caspase recruitment domain family member 6)
- GLP2R (glucagon like peptide 2 receptor)
- OR2A4 (olfactory receptor family 2 subfamily A member 4)
- RNF11 (ring finger protein 11)
- RPL24 (ribosomal protein L24)
- S100A16 (S100 calcium binding protein A16)
- SLC27A4 (solute carrier family 27 member 4)
- ZNF347 (zinc finger protein 347)

microRNA: hsa-miR-4792
